pyrimidine deoxyribonucleotide phosphorylation in Acinetobacter baylyi ADP1
Subsystem of OptFlux repository model iAbaylyiV4, a genome-scale metabolic model of Acinetobacter baylyi ADP1. It holds 1 reaction and 1 gene.
The model file names no subsystems; reactions are grouped by the subsystem or pathway that their identifiers have in BiGG, VMH, KEGG or MetaCyc, so a group may be only a fragment of its pathway.

1. dcmp kinase (RXN-7913)
   dcmp + atp → dcdp + adp  (cytosol)
   Genes: cmk